Curated model of A. baumannii AB0057 (BioModels MODEL2406250011): Glyoxylate and dicarboxylate metabolism
Organism: Acinetobacter baumannii AB0057
15 reactions and 20 genes.

- Formamide + H2O → Formate + Ammonium in the cytoplasm. FORAMD (EC 3.5.1.49), no gene assigned.
- Formate + NAD+ → CO2 + NADH in the cytoplasm. Formate dehydrogenase (EC 1.2.1.2), encoded by g.1744.peg.2277 or g.1744.peg.2430.
- CO2 + glycolaldehyde → H+ + 3-hydroxypyruvate in the cytoplasm. Glycoaldehyde:CO2 ligase (EC 4.1.1.40), encoded by g.1744.peg.1204 or g.1744.peg.675 or g.1744.peg.1668.
- 3-hydroxypyruvate ⇌ 2-Hydroxy-3-oxopropanoate in the cytoplasm. Hydroxypyruvate isomerase (EC 5.3.1.22), encoded by g.1744.peg.3459.
- 2-Hydroxy-3-oxopropanoate + H+ + NADH ⇌ D-glycerate + NAD+ in the cytoplasm. Tartronate semialdehyde reductase (EC 1.1.1.60, 1.1.1.-), encoded by g.1744.peg.3548 or g.1744.peg.1557 or g.1744.peg.3548 or g.1744.peg.1557.
- H+ + L-tartrate ⇌ CO2 + D-glycerate in the cytoplasm. Tartrate decarboxylase (EC 4.1.1.73), encoded by g.1744.peg.3503 and g.1744.peg.3503.
- 2-Hydroxy-3-oxopropanoate + H+ + NADPH → D-glycerate + NADP+ in the cytoplasm. tartronate semialdehyde reductase, NADP (EC 1.1.1.60), encoded by g.1744.peg.1557 or g.1744.peg.3548 or g.1744.peg.3548 or g.1744.peg.1557.
- Oxidized ferredoxin + 2 L-glutamate(1-) ⇌ 2-Oxoglutarate + Reduced ferredoxin + L-glutamine in the cytoplasm. glu-L[c]:ferredoxin oxidoreductase (transaminating) (EC 1.4.7.1), encoded by 480119.5.peg.2289.
- CoA + H+ + (S)-malate(2-) ⇌ Acetyl-CoA + glyoxylate + H2O in the cytoplasm. Glyoxylate synthase, reversible (EC 2.3.3.9), encoded by 480119.5.peg.1776.
- glyoxylate + H2O + NAD+ → 2 H+ + NADH + oxalate(2-) in the cytoplasm. Glyoxylate oxidase, encoded by g.1744.peg.16 or g.1744.peg.1796 or g.1744.peg.1649 or g.1744.peg.1403 or g.1744.peg.706.
- glyoxylate + H+ + NADH → glycolate + NAD+ in the cytoplasm. Glycolate dehydrogenase (NAD) (EC 1.1.1.26, 1.1.1.29, 1.1.1.79), encoded by (g.1744.peg.1334 and g.1744.peg.1334) or g.1744.peg.1334.
- glyoxylate + H+ + NADPH → glycolate + NADP+ in the cytoplasm. Glycolate dehydrogenase (NADP) (EC 1.1.1.79), encoded by g.1744.peg.1334 and g.1744.peg.1334.
- 2-phosphonatoglycolate(3-) + H2O → glycolate + phosphate in the cytoplasm. Phosphoglycolate phosphatase (EC 3.1.3.18), encoded by g.1744.peg.3004 or g.1744.peg.2473 or g.1744.peg.3577.
- NAD+ + L-tartrate ⇌ H+ + NADH + Oxaloglycolate in the cytoplasm. Tartrate dehydrogenase (EC 1.1.1.93), encoded by (g.1744.peg.3503 and g.1744.peg.3503) or g.1744.peg.3503.
- NAD+ + meso-Tartrate ⇌ H+ + NADH + Oxaloglycolate in the cytoplasm. Tartrate dehydrogenase (EC 1.1.1.93), encoded by (g.1744.peg.3503 and g.1744.peg.3503) or g.1744.peg.3503.

Genes: g.1744.peg.2277, g.1744.peg.2430, g.1744.peg.1204, g.1744.peg.675, g.1744.peg.1668, 480119.5.peg.2289, g.1744.peg.16, g.1744.peg.1796, g.1744.peg.1649, g.1744.peg.1403, g.1744.peg.706, 480119.5.peg.1776, g.1744.peg.1334, g.1744.peg.3459, g.1744.peg.3004, g.1744.peg.2473, g.1744.peg.3577, g.1744.peg.3503, g.1744.peg.3548, g.1744.peg.1557